MNXR135746: cardiolipin hydrolase (periplasm, n-C14:1)

Reaction: Phosphatidylglycerol ditetradec-7-enoyl + 1,2-ditetradec-7-enoyl-sn-glycerol 3-phosphate = cardiolipin tetratetradec-7-enoyl + H2O
Not balanced or not checked.
Compounds:
- Phosphatidylglycerol ditetradec-7-enoyl (MNXM145918; seedM:cpd15537)
- 1,2-ditetradec-7-enoyl-sn-glycerol 3-phosphate (MNXM90512; biggM:pa141), C31H56O8P, charge -1, SMILES CCCCCCC=CCCCCCC(=O)OCC(COP(=O)([O-])O)OC(=O)CCCCCC=CCCCCCC
- cardiolipin tetratetradec-7-enoyl (MNXM148126; seedM:cpd15427)
- H2O (WATER; mnx:WATER), H2O, charge 0, SMILES [H]O[H]

The same reaction in each source database:
- ModelSEED rxn08221 (cardiolipin hydrolase (periplasm, n-C14:1); CLPNH141pp; cardiolipin hydrolase (n-C14:1)): H2O + cardiolipin tetratetradec-7-enoyl = 1,2-ditetradec-7-enoyl-sn-glycerol 3-phosphate + Phosphatidylglycerol ditetradec-7-enoyl
